Pathway figure: TRAPP complexes: oligomeric exchange factors that activate the small GTPases Rab1 and Rab11
Paper: The TRAPP complexes: oligomeric exchange factors that activate the small GTPases Rab1 and Rab11. Antonio Galindo, et al. FEBS Lett. 2023 Mar;597(6):734-749. PMC10152722, F1

Caption: The TRAPP complexes participate in key cellular processes. (A) The Rab activation cycle between GDP to GTP is facilitated by guanine exchange factors (GEFs), and GTPase activating proteins (GAPS). The conformational change between these two forms promotes the interaction of the GTP‐bound form with effector proteins. Rabs are linked to the membrane via a flexible C‐terminal hypervariable domain that is prenylated at the C‐terminus. In the cytosol, GDP‐bound Rabs are in a complex with chaperone proteins known as GDP dissociation inhibitors (GDIs), which hide the hydrophobic C‐terminal prenyl groups from the polar environment of the cytosol. (B) Rab1 and Rab11 are master regulators of different steps of the secretory pathway, and Rab1 also regulates autophagy. TRAPPII activates Rab11 whilst TRAPPIII acts on Rab1.
